A drug

[Properties]
* Formula: C4F10
* Exact mass: 237.9840
* Mol weight: 238.03

[Efficacy]
* Diagnostic aid (contrast medium)

The drug described above: Perflubutane (JAN/USAN/INN)
KEGG drug D05440
Also called: Sonazoid (TN)

[Classification]
* Therapeutic category of drugs in Japan > 7  Agents not mainly for therapeutic purpose > 72  Intracorporeal diagnostic agents > 729  Miscellaneous > 7290  Miscellaneous
* New drug approvals in Japan [br08318.html] > Drugs with new active ingredients

[Comment]
* Ultrasound contrast agent intended for assessing myocardial perfusion in patients with coronary artery disease
* Therapeutic category: 7290
* Product: D05440<JP>

[Cross-references]
* CAS: 355-25-9
* PubChem: 47207110
* ChEBI: 134964
* LigandBox: D05440
* NIKKAJI: J2.580A
